3',5'-cyclic di-GMP biosynthesis in Pseudomonas aeruginosa (strain UCBPP-PA14)

Class: Purine metabolism

Member: Diguanylate cyclase DgcP, gene dgcP (PA14_72420), UniProt A0A0H2ZJS2, EC 2.7.7.65
  2 GTP = 3',3'-c-di-GMP + 2 diphosphate [RHEA:24898]
  Cofactors: Mg(2+)
  Location: Cell inner membrane
  Evidence for the pathway: by similarity
Member: Diguanylate cyclase TpbB, gene tpbB (PA14_49890), UniProt A0A0H2Z7X0, EC 2.7.7.65
  2 GTP => 3',3'-c-di-GMP + 2 diphosphate [RHEA:24898] PMID:20946878
  Cofactors: Mg(2+)
  Regulation: Activity is tightly controlled by YfiR, a small periplasmic protein, and the OmpA/Pal-like outer-membrane lipoprotein YfiB (By similarity). Diguanylate cyclase activity is inhibited by the specific interaction of YfiR with the TpbB periplasmic domain and is activated by YfiB, which releases the YfiR-mediated repression through sequestration of YfiR to the outer membrane (By similarity). Activity is also controlled by dephosphorylation of the periplasmic domain by the tyrosine phosphatase TpbA (PubMed:20946878).
  Location: Cell inner membrane; Multi-pass membrane protein
  Evidence for the pathway: curator inference
